Organism: Homo sapiens
Location: Membrane; Multi-pass membrane protein
General function: Involved in ion channel activity
Specific function: Hyperpolarization-activated ion channel exhibiting weak selectivity for potassium over sodium ions. Contributes to the native pacemaker currents in heart (If) and in neurons (Ih). Produces a large instantaneous current. Activated by cAMP. Modulated by intracellular chloride ions and pH; acidic pH shifts the activation to more negative voltages
Domains: cNMP_binding (PF00027), Ion_trans (PF00520), Ion_trans_N (PF08412)

Associated metabolites
Cyclic AMP (PMID 17139284, 17016423, 10592235); Chloride ion; Sodium

Gene Ontology
Component: membrane; cell part
Function: transmembrane transporter activity; voltage-gated potassium channel activity; potassium channel activity; cation channel activity; ion channel activity; ion transmembrane transporter activity; substrate-specific transmembrane transporter activity; transporter activity
Process: establishment of localization; cation transport; transmembrane transport; ion transport; transport; potassium ion transport; monovalent inorganic cation transport

References
PMID 15057824, PMID 9630217, PMID 10524219, PMID 10228147

Protein: Potassium/sodium hyperpolarization-activated cyclic nucleotide-gated channel 2 (gene HCN2, UniProt Q9UL51, HMDBP02618, locus 19p13.3); also called BCNG-2, Brain cyclic nucleotide-gated channel 2